Pathway figure: SA biosynthesis in seed plants
Paper: Deciphering the conserved catalytic step of PAL-driven salicylic acid biosynthesis pathway in plants. Qian Hu, et al. Hortic Res. 2026 Jan;13(1). PMC12881855, F1

Caption: SA biosynthesis in seed plants. Unlike the ICS pathway that is mainly used in Brassicaceae, the new identified PAL pathway appears to be commonly used in plants. Genes encoding the homologs with high similarity to NbBEBT, NbBBO and NbBSH are present in a broad range of plants, except for Arabidopsis, Brassica rapa, Brassica nigra and Raphanus sativus in the Brassicaceae family, which only possess homologs exhibiting high similarity to NbBEBT. Functional complementation assays were systematically performed across dicots such as willow, poplar and soybean as well as the monocot rice, confirming the pathway’s universality, which can complement the phenotype of SA-deficient mutants of Nicotiana benthamiana. The full characterization of the PAL-SA pathway in rice through functional analysis of the peroxisomal OSD2, endoplasmic reticulum-resident OSD3, and cytoplasmic OSD4 enzymes. Benzoic acid is not a direct biosynthetic precursor of SA in established model systems. The β-oxidation pathway, has been shown to convert trans-cinnamic acid to benzoyl-CoA, mediated by enzymes such as OSD1/cinnamate-CoA ligase (OsCNL), Abnormal inflorescence meristem1 (AIM1)/cinnamoyl-CoA hydratase/dehydrogenase (OsCHD) and 3-ketoacyl-CoA thiolase (OsKAT1/2) in rice, and the NbCNL-NbCHD-NbKAT module in Nicotiana benthamiana. In the Brassicaceae family, SA biosynthesis proceeds mainly through the ICS-mediated pathway, a spatially separated pathway across chloroplasts and the cytoplasmis, which ICS catalyzes the conversion of chorismate (CA) into isochorismate (IC) within the chloroplast. It is subsequently transported to the cytoplasm, where PBS3 facilitates the transformation of IC into isochorismate-9-glucoside (IC-9-Glu). EPS1 catalyzes the last step, converting IC-9-Glu into SA
